Acetyl-CoA biosynthesis in Buchnera aphidicola subsp. Acyrthosiphon pisum (strain APS) (Acyrthosiphon pisum symbiotic bacterium)

Class: Metabolic intermediate biosynthesis

Sub-pathway: acetyl-CoA from acetate
Step 1 of 2: Acetate kinase, gene ackA (BU175), UniProt P57272, EC 2.7.2.1
  acetate + ATP = acetyl phosphate + ADP [RHEA:11352]
  Cofactors: Mg(2+), Mn(2+)
  Location: Cytoplasm
  Evidence for the pathway: by sequence model
Step 2 of 2: Phosphate acetyltransferase, gene pta (BU176), UniProt P57273, EC 2.3.1.8
  acetyl-CoA + phosphate = acetyl phosphate + CoA [RHEA:19521]
  Location: Cytoplasm
